MNXR202896: reaction in the MetaNetX namespace

Reaction: luteolin (MNXM1086) + 1,5-anhydro-D-erythro-hex-1-en-3-ulose (MNXM1379459) = 3''-dehydroorientin (MNXM1410580)
Mass and charge balanced.
EC numbers: 4.1.99

The same reaction in each source database:
- MetaCyc RXN-23814: 3'-dehydroorientin => 1,5-anhydro-D-erythro-hex-1-en-3-ulose + luteolin
- Rhea 78767: 3''-dehydroorientin = 1,5-anhydro-D-erythro-hex-1-en-3-ulose + luteolin
